SIP18 (SGD:S000004787)
GO-CAM causal activity model. Organism: Saccharomyces cerevisiae S288C.

Annotated activities:
- SIP18 acts in cellular response to water deprivation [PMID 21420397]
- SIP18 has phospholipid binding [PMID 12082171]
Other statements:
- SIP18 (located in cytoplasm) [PMID 22181064]